Enzyme: oximinotransferase
EC 2.6.3.1
Class: Transferases > Transferring nitrogenous groups > Oximinotransferases
Systematic name: pyruvate-oxime:acetone oximinotransferase
Also called: transoximinase; oximase; pyruvate-acetone oximinotransferase; transoximase

## Reaction
  pyruvate oxime + acetone = pyruvate + acetone oxime

## Reactions in KEGG
  Pyruvate oxime + Acetone <=> Pyruvate + Acetone oxime (R03796)

## Substrates
  pyruvate oxime; acetone

## Products
  pyruvate; acetone oxime

## Comment
  Acetaldehyde can act instead of acetone; D-glucose oxime can act instead of pyruvate oxime.

## History
  EC 2.6.3.1 created 1961

## References
  Yamafuji K and Eto M. Chromatographic study of transoximase. Enzymologia 16:247-255 (1954)
  YAMAFUJI K et al. On the transoximase. Enzymologia 16:75-80 (1953) PMID:13107638
  OMURA H et al. Measurement of transoximase action. Enzymologia 17:359-62 (1956) PMID:13397521
